# CTL (choline transporter-like)
Organism: Homo sapiens
Source: UniProt family, family

Members (5):
1. SLC44A1, SLC44A2, SLC44A3, SLC44A4, SLC44A5